# MYOM1
Organism: Homo sapiens
Identifier: P52179
Protein name: Myomesin-1

Regulation collected from pathway and interaction resources:
1. TTN (Titin) acts on MYOM1 [HPRD, PhosphoPoint; PMID 7588733]
2. Signalling regulators without a cited paper, each activates MYOM1: CDC42BPA, PPP1R12A, ROCK1, ROCK2 [Wang]
3. Signalling regulators without a cited paper, each acts on MYOM1: PRKACA [iPTMnet]
4. AR (Androgen receptor) regulates transcription of MYOM1 [HTRIdb; PMID 20610535]
5. FOXP3 (Forkhead box protein P3) regulates transcription of MYOM1 [HTRIdb; PMID 20554955]
6. MEF2C (Myocyte-specific enhancer factor 2C) induces transcription of MYOM1 [Pavlidis2021; PMID 17875930]
7. TP73 (Tumor protein p73) regulates transcription of MYOM1 [HTRIdb; PMID 21245298]
8. Binding partners, no direction known: MYH9 [Adhesome, HPRD; PMID 7588733]; MYOM1 [DIP, HINT, IntAct, Lit-BM-17; PMID 22347812, 15571722, 18059477, 27989621]

Intercellular roles and location: intracellular, intracellular intercellular related